Pathway: chorismate biosynthesis
Organism: Psychrobacter cryohalolentis (strain ATCC BAA-1226 / DSM 17306 / VKM B-2378 / K5)

Class: Metabolic intermediate biosynthesis

Sub-pathway: chorismate from D-erythrose 4-phosphate and phosphoenolpyruvate
Step 2 of 7: 3-dehydroquinate synthase, gene aroB (Pcryo_2167), UniProt Q1Q8Q9, EC 4.2.3.4
  7-phospho-2-dehydro-3-deoxy-D-arabino-heptonate = 3-dehydroquinate + phosphate [RHEA:21968]
  Cofactors: Co(2+), Zn(2+), NAD(+)
  Location: Cytoplasm
  Evidence for the pathway: by sequence model
Step 4 of 7: Shikimate dehydrogenase (NADP(+)), gene aroE (Pcryo_0150), UniProt Q1QEG9, EC 1.1.1.25
  shikimate + NADP(+) = 3-dehydroshikimate + NADPH + H(+) [RHEA:17737]
  Evidence for the pathway: by sequence model
Step 5 of 7: Shikimate kinase, gene aroK (Pcryo_2168), UniProt Q1Q8Q8, EC 2.7.1.71
  shikimate + ATP = 3-phosphoshikimate + ADP + H(+) [RHEA:13121]
  Cofactors: Mg(2+)
  Location: Cytoplasm
  Function: Catalyzes the specific phosphorylation of the 3-hydroxyl group of shikimic acid using ATP as a cosubstrate.
  Evidence for the pathway: by sequence model
Step 7 of 7: Chorismate synthase, gene aroC (Pcryo_1635), UniProt Q1QA91, EC 4.2.3.5
  5-O-(1-carboxyvinyl)-3-phosphoshikimate = chorismate + phosphate [RHEA:21020]
  Cofactors: FMNH2
  Function: Catalyzes the anti-1,4-elimination of the C-3 phosphate and the C-6 proR hydrogen from 5-enolpyruvylshikimate-3-phosphate (EPSP) to yield chorismate, which is the branch point compound that serves as the starting substrate for the three terminal pathways of aromatic amino acid biosynthesis. This reaction introduces a second double bond into the aromatic ring system.
  Evidence for the pathway: by sequence model
